MNXR105906: Amino Acid-Polyamine-Organocation (APC)

Reaction: L-lysine (MNXM1364268) [side 1] + L-serine (MNXM737787) [side 2] = L-lysine (MNXM1364268) [side 2] + L-serine (MNXM737787) [side 1]
Mass and charge balanced. Transport between compartments.
Compounds:
- L-lysine (MNXM1364268; chebi:32551), C6H15N2O2, charge 1, SMILES [NH3+]CCCC[C@H]([NH3+])C(=O)[O-]
- L-serine (MNXM737787; chebi:33384), C3H7NO3, charge 0, SMILES [NH3+][C@@H](CO)C(=O)[O-]
EC numbers: 2.A.3.8.15

The same reaction in each source database:
- BiGG r1995 (Amino Acid-Polyamine-Organocation (APC)): L-Lysine [cytosol] + L-Serine [extracellular] = L-Serine [cytosol] + L-Lysine [extracellular]
- VMH r1995: L-serine [cytosol] + L-lysine [extracellular] => L-serine [extracellular] + L-lysine [cytosol]
